Curated chemical-gene interactions, Comparative Toxicogenomics Database
Organism: Oncorhynchus mykiss

The compound results in decreased activity of protein:
- CYP1A1 (PMID 26275123)

Compound: Methanol (MeSH D000432)
